Riboflavin biosynthesis in Candida glabrata (strain ATCC 2001 / BCRC 20586 / JCM 3761 / NBRC 0622 / NRRL Y-65 / CBS 138) (Yeast) (Nakaseomyces glabratus)

Class: Cofactor biosynthesis

Member: 2,5-diamino-6-ribosylamino-4(3H)-pyrimidinone 5'-phosphate reductase, gene RIB7 (CAGL0F05203g), UniProt Q6FU96, EC 1.1.1.302
  2,5-diamino-6-(1-D-ribitylamino)pyrimidin-4(3H)-one 5'-phosphate + NADP(+) = 2,5-diamino-6-(1-D-ribosylamino)pyrimidin-4(3H)-one 5'-phosphate + NADPH + H(+) [RHEA:27278] PMID:18671734
  2,5-diamino-6-(1-D-ribitylamino)pyrimidin-4(3H)-one 5'-phosphate + NAD(+) = 2,5-diamino-6-(1-D-ribosylamino)pyrimidin-4(3H)-one 5'-phosphate + NADH + H(+) [RHEA:27274] PMID:18671734
